Pathway figure: HER3 targeted therapies in the clinic and HER3 downstream signaling pathways
Paper: HER3-targeted therapy: the mechanism of drug resistance and the development of anticancer drugs. Huilan Zeng, et al. Cancer Drug Resist. 2024;7(NA). PMC11149107, F1
Possible Homo sapiens genes, matched automatically to the figure's text: EGFR, IGF1R, GRB2, SRC, PDK1, PTEN, MTOR

Caption: HER3 targeted therapies in the clinic and HER3 downstream signaling pathways. At present, the treatment strategies targeting HER3 in clinical trials mainly include monoclonal antibodies, bispecific antibodies, and antibody-drug conjugates. Among them, monoclonal antibodies are the first developed agents with the most types. Since HER3 only has weak intracellular tyrosine kinase activity, HER3 is hard to be autophosphorylated but forms dimers with other receptors, including EGFR, HER2, and IGF-1R, especially HER2, and is phosphorylated by dimerization partner through transphosphorylation. HER2/HER3 dimers can activate PI3K/AKT, JAK/STAT, and MEK/MAPK pathways, but the Src kinase pathway is predominantly mediated by the IGF-1R/HER3 dimers. In addition, Src kinase and STAT protein can upregulate PI3K expression levels. Downstream effectors in the pathways such as mTOR, STAT, and MAPK can translocate into the nucleus and control the expression of multiple genes implicated in various processes involved in cancer development, such as cancer cell proliferation, survival, migration, invasion, apoptosis, differentiation, angiogenesis, cell cycle, and drug resistance. However, when antibodies bind to HER3 monomer or heterodimer, the signaling pathway downstream of HER3 is blocked, subsequently inhibiting the cancer progression. mAbs: Monoclonal antibodies; ADCs: antibody-drug conjugates; HER: human epidermal growth factor receptor; EGFR: epidermal growth factor receptor; IGFR: insulin-like growth factor receptor 1; MAPK: mitogen-activated protein kinase; MEK: mitogen-activated extracellular signal-regulated kinase; RAF: rapidly accelerated fibrosarcoma; RAS: rat sarcoma; GTP: guanosine triphosphate; SOS: son of sevenless; GRB2: growth factor receptor-bound protein 2; P: phosphorylation; SHC: src homolog and collagen homolog; JAK: janus tyrosine kinase; STAT: signal transducers and activators of transcription; PI3K: phosphatidylinositide 3-kinases; AKT: also named PKB (protein kinase B); mTOR: mammalian target of rapamycin; PIP2: phosphatidylinositol-4,5-bisphosphate; PIP3: phosphatidylinositol-3,4,5-trisphosphate; PDK1: 3-phosphoinositide-dependent protein kinase-1; SRC: proto-oncogene tyrosine-protein kinase SRC; PTEN: phosphatase and tensin homolog
